Gene cluster studied by experiment.
Organism: Rhodothermus marinus
Genome: CP001807.1, 1220087-1251526
Loci: Rmar_1067-Rmar_1081
Evidence: enzyme activity assay, strcutural analysis
PMID: 31992772

Genes in order:

Rmar_1067, 1-1050 (+): transcription factor, LacI,DBD-SUPERFAMILY + 0036955
Rmar_1068, 1477-3870 (+): CAZyme, GH43_15 + CBM91 + CBM6
Rmar_1069, 4026-7019 (+): CAZyme, CBM4 + CBM4 + GH10
Rmar_1070, 7065-10040 (+): TonB-dependent receptor
Rmar_1071, 10073-12079 (+): hypothetical protein
Rmar_1072, 12183-13955 (+): hypothetical protein
Rmar_1073, 13978-15684 (+): hypothetical protein
Rmar_1074, 15960-17456 (+): CAZyme, GH10
Rmar_1075, 17497-18060 (+): transcription factor, GerE,DBD-SUPERFAMILY + 0039939
Rmar_1076, 18136-19179 (+): signal transduction protein, FecR
Rmar_1077, 19251-22694 (+): transporter, TC 1.B.14.6.1
Rmar_1078, 22741-24270 (+): transporter, TC 8.A.46.1.5
Rmar_1079, 24404-26584 (+): CAZyme, GH67
Rmar_1080, 26648-29026 (+): CAZyme, GH3
Rmar_1081, 29086-31440 (+): CAZyme, GH3

This is xylan degradation locus of Rhodothermus marinus (PUL0610).